Organism: Bacillus thuringiensis (strain Al Hakam)

Sub-pathway: D-ribose 5-phosphate from beta-D-ribopyranose
Step 1 of 2: D-ribose pyranase, gene rbsD (BALH_0608), UniProt A0R9V2, EC 5.4.99.62
  beta-D-ribopyranose = beta-D-ribofuranose [RHEA:25432]
  Location: Cytoplasm
  Evidence for the pathway: by sequence model

Pathway: D-ribose degradation (carbohydrate metabolism) in Bacillus thuringiensis (strain Al Hakam).
